WDHD1 (Homo sapiens): relations recorded in PhosphoSitePlus

WDHD1 has its phosphorylation controlled by ATR [PMID 17525332, 23186163, 23312004, 26082189, 35867033].